A scenario is the conversion of a defined substrate into a defined product. Each reaction list is pooled over the scenarios named above it and their alternative paths, so a single conversion may use only some of its reactions.

Scenarios: Aspartate to Homoserine (2 paths); Homoserine to Threonine; Oxaloacetate to Homoserine (2 paths)
  2-Oxoglutarate + L-Aspartate <=> L-Glutamate + Oxaloacetate (EC 2.6.1.1)
  ATP + L-Aspartate <=> ADP + 4-Phospho-L-aspartate (EC 2.7.2.4)
  NADP + Phosphate + L-Aspartate4-semialdehyde <=> NADPH + H+ + 4-Phospho-L-aspartate (EC 1.2.1.11)
  ATP + L-Homoserine <=> ADP + H+ + O-Phospho-L-homoserine (EC 2.7.1.39)
  H2O + O-Phospho-L-homoserine => Phosphate + L-Threonine (EC 4.2.3.1, 4.2.99.2)
  NAD + L-Homoserine <=> NADH + H+ + L-Aspartate4-semialdehyde (EC 1.1.1.3)
  NADP + L-Homoserine <=> NADPH + H+ + L-Aspartate4-semialdehyde (EC 1.1.1.3)

Name of this SEED subsystem: Threonine and Homoserine Biosynthesis